A KEGG ortholog group

## Functional classification
  KEGG Orthology (KO) > Brite Hierarchies > Protein families: genetic information processing > Ubiquitin system
  Ubiquitin system > Ubiquitin ligases (E3) > Multi subunit type E3 > SCF complex > Target recognizing subunit (F-box)

This ortholog is F-box and leucine-rich repeat protein 14.
KEGG ortholog K10280
Symbol: FBXL14

## Genes in model organisms
  Homo sapiens (human): FBXL14
  Mus musculus (house mouse): Fbxl14
  Drosophila melanogaster (fruit fly): Ppa
  Rattus norvegicus (rat): Fbxl14
  Danio rerio (zebrafish): fbxl14b, fbxl14a

## References
  Vinas-Castells R et al. The hypoxia-controlled FBXL14 ubiquitin ligase targets SNAIL1 for proteasome degradation. J Biol Chem 285:3794-805 (2010) doi:10.1074/jbc.M109.065995
